(3R)-3-hydroxyhexanoyl-CoA (cpd34549) in ModelSEED biochemistry

formula C27H42N7O18P3S, charge -4, mass 877.646; SMILES CCC[C@@H](O)CC(=O)SCCNC(=O)CCNC(=O)[C@H](O)C(C)(C)COP(=O)([O-])OP(=O)([O-])OC[C@H]1O[C@@H](n2cnc3c(N)ncnc32)[C@H](O)[C@@H]1OP(=O)([O-])[O-]; InChIKey VAAHKRMGOFIORX-RLVCGTLZSA-J

Synonyms: (3R)-hydroxyhexanoyl-CoA; (R)-3-hydroxyhexanoyl-CoA; (R)-3-hydroxyhexanoyl-coenzyme A(4-); 3'-phosphonatoadenosine 5'-{3-[(3R)-3-hydroxy-4-({3-[(2-{[(3R)-3-hydroxyhexanoyl]sulfanyl}ethyl)amino]-3-oxopropyl}amino)-2,2-dimethyl-4-oxobutyl] diphosphate}

MetaCyc CPD-14915; ChEBI 74280

Consumed in:
- NAD + (3R)-3-hydroxyhexanoyl-CoA <=> NADH + H+ + 3-Oxohexanoyl-CoA (rxn52160)
- (3R)-3-hydroxyhexanoyl-CoA <=> H2O + (2E)-Hexenoyl-CoA (rxn52335)